Organism: Edwardsiella ictaluri (strain 93-146)

Member: Acyl carrier protein, gene acpP (NT01EI_2368), UniProt C5B8G9
  Location: Cytoplasm
  Function: Carrier of the growing fatty acid chain in fatty acid biosynthesis.
  Evidence for the pathway: by sequence model
Member: 3-hydroxydecanoyl-[acyl-carrier-protein] dehydratase, gene fabA (NT01EI_1388), UniProt C5BD83, EC 4.2.1.59, 5.3.3.14
  a (3R)-hydroxyacyl-[ACP] = a (2E)-enoyl-[ACP] + H2O [RHEA:13097]
  (3R)-hydroxydecanoyl-[ACP] = (2E)-decenoyl-[ACP] + H2O [RHEA:41860]
  (2E)-decenoyl-[ACP] = (3Z)-decenoyl-[ACP] [RHEA:23568]
  Location: Cytoplasm
  Function: Necessary for the introduction of cis unsaturation into fatty acids. Catalyzes the dehydration of (3R)-3-hydroxydecanoyl-ACP to E-(2)-decenoyl-ACP and then its isomerization to Z-(3)-decenoyl-ACP. Can catalyze the dehydratase reaction for beta-hydroxyacyl-ACPs with saturated chain lengths up to 16:0, being most active on intermediate chain length.
  Evidence for the pathway: by sequence model
Member: Enoyl-[acyl-carrier-protein] reductase [NADH], gene fabV (NT01EI_1823), UniProt C5BFN7, EC 1.3.1.9
  a 2,3-saturated acyl-[ACP] + NAD(+) = a (2E)-enoyl-[ACP] + NADH + H(+) [RHEA:10240]
  Function: Involved in the final reduction of the elongation cycle of fatty acid synthesis (FAS II). Catalyzes the reduction of a carbon-carbon double bond in an enoyl moiety that is covalently linked to an acyl carrier protein (ACP).
  Evidence for the pathway: by sequence model

Pathway: fatty acid biosynthesis (lipid metabolism) in Edwardsiella ictaluri (strain 93-146).
